Cyclic nucleotide-regulated channels
Organism: Homo sapiens
Source: scConnect, family

Members (10):
1. CNGA1, CNGA2, CNGA3, CNGA4, CNGB1, CNGB3, HCN1, HCN2, HCN3, HCN4